Relations of Homo sapiens TSPAN10 in Comparative Toxicogenomics Database, through Pathway Commons
Pathway Commons computed the links between genes from records about chemicals. Many just mean that two genes share a chemical or a treatment in the cited papers.

TSPAN10 is affected by 1,1,1-Trichloro-2-(o-chlorophenyl)-2-(p-chlorophenyl)ethane [PMID 18204070]; 17beta-estradiol [PMID 31614463]; AM-251 [PMID 16500647]; Arsenic [PMID 32525701]; CGP 52608 [PMID 28238834]; FR900359 [PMID 37730182]; atrazine [PMID 22378314]; benzo[a]pyrene [PMID 27901495]; benzo[e]pyrene [PMID 30157460]; beta-naphthoflavone [PMID 32858204]; bis(2-chloroethyl) sulfide [PMID 25102026]; butanal [PMID 26079696]; cisplatin [PMID 19561079, 27392435]; hydralazine [PMID 17183730]; iron dichloride [PMID 35984750]; methapyrilene [PMID 30157460]; propanal [PMID 26079696]; valproic acid [PMID 17183730, 29154799]; zearalenone [PMID 19371625].
TSPAN10 is in a complex with RORA.